Pathway: 7-cyano-7-deazaguanine biosynthesis
Organism: Bdellovibrio bacteriovorus (strain ATCC 15356 / DSM 50701 / NCIMB 9529 / HD100)

Class: Purine metabolism

Member: 7-cyano-7-deazaguanine synthase, gene queC (Bd2231), UniProt Q6MKZ5, EC 6.3.4.20
  7-carboxy-7-carbaguanine + NH4(+) + 2 ATP => 7-cyano-7-carbaguanine + 2 AMP + 2 diphosphate + 2 H(+) [RHEA:27982]
  7-carboxy-7-carbaguanine + ATP + H(+) => 7-carboxyadenylyl-7-carbaguanine + diphosphate [RHEA:85175]
  7-carboxyadenylyl-7-carbaguanine + NH4(+) => 7-amido-7-carbaguanine + AMP + 2 H(+) [RHEA:85179]
  7-amido-7-carbaguanine + ATP => 7-iminomethyladenylyl-7-carbaguanine + diphosphate [RHEA:85183]
  7-iminomethyladenylyl-7-carbaguanine => 7-cyano-7-carbaguanine + AMP + H(+) [RHEA:85187]
  Cofactors: Zn(2+)
  Function: Catalyzes the ATP-dependent conversion of 7-carboxy-7-deazaguanine (CDG) to 7-cyano-7-deazaguanine (preQ(0)).
  Evidence for the pathway: by sequence model
